MNXR164436: D-aminoacyl-tRNA deacylase

Reaction: D-tyrosine (MNXM5704) + a tRNATyr (MNXM90668) = a D-tyrosyl-[tRNATyr] (MNXM743859) + H2O (WATER)
Not balanced or not checked.
Compounds:
- D-tyrosine (MNXM5704; chebi:58570), C9H11NO3, charge 0, SMILES [NH3+][C@H](CC1=CC=C(O)C=C1)C(=O)[O-]
- a tRNATyr (MNXM90668; metacycM:TYR-tRNAs), C28H34N11O21P3*, charge -3, SMILES [*]OP(=O)([O-])OC[C@H]1O[C@@H](N2C=CC(N)=NC2=O)[C@H](O)[C@@H]1OP(=O)([O-])OC[C@H]1O[C@@H](N2C=CC(N)=NC2=O)[C@H](O)[C@@H]1OP(=O)([O-])OC[C@H]1O[C@@H](N2C=NC3=C(N)N=CN=C32)[C@H](O)[C@@H]1O
- a D-tyrosyl-[tRNATyr] (MNXM743859; metacycM:D-tyrosyl-tRNA-Tyr), C37H44N12O23P3*, charge -2, SMILES [*]OP(=O)([O-])OC[C@H]1O[C@@H](N2C=CC(N)=NC2=O)[C@H](O)[C@@H]1OP(=O)([O-])OC[C@H]1O[C@@H](N2C=CC(N)=NC2=O)[C@H](O)[C@@H]1OP(=O)([O-])OC[C@H]1O[C@@H](N2C=NC3=C(N)N=CN=C32)[C@H](OC(=O)[C@H]([NH3+])CC2=CC=C(O)C=C2)[C@@H]1O
- H2O (WATER; mnx:WATER), H2O, charge 0, SMILES [H]O[H]
EC numbers: 3.1.1.96 (D-aminoacyl-tRNA deacylase)

The same reaction in each source database:
- MetaCyc RXN-19727: a D-tyrosyl-[tRNATyr] + H2O => D-tyrosine + a tRNATyr + H+
